Pathway figure: Proposed mechanism for the role of Notch signaling pathway activation to mediate STAT3 phosphorylation-dependent survivin upregulation during recovery from AKI
Paper: Survivin Mediates Renal Proximal Tubule Recovery from AKI. Jianchun Chen, et al. J Am Soc Nephrol. 2013 Dec;24(12):2023-2033. PMC3839548, Figure 9
Candidate Homo sapiens genes, from OCR of the figure and alias matching: HES3, CSHL1, BIRC5, HES4, HES1, HES5, TYK2, NOTCH3, HES2, NOTCH2, STAT3, NOTCH4, HES6, HES7, NOTCH1, JAK3, JAK2, JAK1

Caption: Proposed mechanism for the role of Notch signaling pathway activation to mediate STAT3 phosphorylation-dependent survivin upregulation during recovery from AKI. ADAM, A Disintegrin And Metalloproteinase; CSL, CBF1/SUH/LAG-1; NEXT, Notch extracellular truncation fragment.
